MNXR184657: reaction in the MetaNetX namespace

Reaction: diphosphate (MNXM11) + O-(S-L-2-aminoadipylpantetheine-4'-phosphoryl)-L-serine residue (MNXM146205) + AMP (MNXM728294) = L-2-aminoadipate (MNXM1368894) + ATP (MNXM3) + ACP (MNXM740696)
Not balanced or not checked.

The same reaction in each source database:
- ModelSEED rxn42523: ATP + L-2-Aminoadipate + ACP = PPi + AMP + 2-Aminoadipyl-LYS2
